MNXR187085: lytic chitin monooxygenase

Reaction: [(1->4)-beta-N-acetyl-D-glucosaminyl]n-(1->4)-2-(acetylamino)-2-deoxy-D-glucono-1,5-lactone (MNXM164404) + Chitodextrins (MNXM736543) + Acceptor (MNXM8975) + H2O (WATER) = a reduced two electron carrier (MNXM36) + CHITIN (MNXM727702) + O2 (MNXM735438)
Not balanced or not checked.
EC numbers: 1.14.99.53 (lytic chitin monooxygenase)

The same reaction in each source database:
- ModelSEED rxn46805: O2 + CHITIN + Donor-H2 = H2O + Acceptor + Chitodextrins + Chitin-NAc-D-glucono-1-5-lactone
